Peptidoglycan biosynthesis in Lachnospira eligens (strain ATCC 27750 / DSM 3376 / VPI C15-48 / C15-B4) (Eubacterium eligens)

Class: Cell wall biogenesis

Member: UDP-N-acetylmuramate--L-alanine ligase, gene murC (EUBELI_01919), UniProt C4Z4L9, EC 6.3.2.8
  UDP-N-acetyl-alpha-D-muramate + L-alanine + ATP = UDP-N-acetyl-alpha-D-muramoyl-L-alanine + ADP + phosphate + H(+) [RHEA:23372]
  Location: Cytoplasm
  Function: Cell wall formation.
  Evidence for the pathway: by sequence model
Member: UDP-N-acetylmuramoylalanine--D-glutamate ligase, gene murD (EUBELI_00730), UniProt C4Z534, EC 6.3.2.9
  UDP-N-acetyl-alpha-D-muramoyl-L-alanine + D-glutamate + ATP = UDP-N-acetyl-alpha-D-muramoyl-L-alanyl-D-glutamate + ADP + phosphate + H(+) [RHEA:16429]
  Location: Cytoplasm
  Function: Cell wall formation. Catalyzes the addition of glutamate to the nucleotide precursor UDP-N-acetylmuramoyl-L-alanine (UMA).
  Evidence for the pathway: by sequence model
Member: UDP-N-acetylglucosamine--N-acetylmuramyl-(pentapeptide) pyrophosphoryl-undecaprenol N-acetylglucosamine transferase, gene murG (EUBELI_00052), UniProt C4Z1B5, EC 2.4.1.227
  di-trans,octa-cis-undecaprenyl diphospho-N-acetyl-alpha-D-muramoyl-L-alanyl-D-glutamyl-meso-2,6-diaminopimeloyl-D-alanyl-D-alanine + UDP-N-acetyl-alpha-D-glucosamine = di-trans,octa-cis-undecaprenyl diphospho-[N-acetyl-alpha-D-glucosaminyl-(1->4)]-N-acetyl-alpha-D-muramoyl-L-alanyl-D-glutamyl-meso-2,6-diaminopimeloyl-D-alanyl-D-alanine + UDP + H(+) [RHEA:31227]
  Location: Cell membrane; Peripheral membrane protein; Cytoplasmic side
  Evidence for the pathway: by sequence model
Member: Glutamate racemase, gene murI (EUBELI_01280), UniProt C4Z114, EC 5.1.1.3
  L-glutamate = D-glutamate [RHEA:12813]
  Function: Provides the (R)-glutamate required for cell wall biosynthesis.
  Evidence for the pathway: by sequence model
